Organism: Trichophyton verrucosum (strain HKI 0517)

Member: Phosphatidylethanolamine N-methyltransferase, gene CHO2, UniProt D4DGR3, EC 2.1.1.17
  a 1,2-diacyl-sn-glycero-3-phosphoethanolamine + S-adenosyl-L-methionine = a 1,2-diacyl-sn-glycero-3-phospho-N-methylethanolamine + S-adenosyl-L-homocysteine + H(+) [RHEA:11164]
  Location: Endoplasmic reticulum membrane; Multi-pass membrane protein
  Evidence for the pathway: by sequence model

Pathway: phosphatidylcholine biosynthesis (phospholipid metabolism) in Trichophyton verrucosum (strain HKI 0517).
